glycosyltransferase auxiliary protein
KEGG ortholog K15952
Symbol: dnrQ

Reactions catalysed:
* epsilon-Rhodomycinone + dTDP-beta-L-daunosamine <=> Rhodomycin D + dTDP (R06684)

Pathways:
* Biosynthesis of type II polyketide products (map01057)
* Biosynthesis of secondary metabolites (map01110)

References:
* Otten SL et al. Cloning and characterization of the Streptomyces peucetius dnrQS genes encoding a daunosamine biosynthesis enzyme and a glycosyl transferase involved in daunorubicin biosynthesis. J Bacteriol 177:6688-92 (1995) PMID:7592454
* Malla S et al. Enhancement of doxorubicin production by expression of structural sugar biosynthesis and glycosyltransferase genes in Streptomyces peucetius. J Biosci Bioeng 108:92-8 (2009) doi:10.1016/j.jbiosc.2009.03.002
